glycine formimidoyltransferase
EC 2.1.2.4
Class: Transferases > Transferring one-carbon groups > Hydroxymethyl-, formyl- and related transferases
Systematic name: 5-formimidoyltetrahydrofolate:glycine N-formimidoyltransferase
Also called: formiminoglycine formiminotransferase; FIG formiminotransferase; glycine formiminotransferase

Reaction
* 5-formimidoyltetrahydrofolate + glycine = tetrahydrofolate + N-formimidoylglycine

Reactions in KEGG
* 5-Formiminotetrahydrofolate + Glycine <=> Tetrahydrofolate + N-Formiminoglycine (R02729)

Substrates
* 5-formimidoyltetrahydrofolate; glycine

Products
* tetrahydrofolate; N-formimidoylglycine

Pathways
* Purine metabolism (map00230)
* One carbon pool by folate (map00670)
* Metabolic pathways (map01100)

History
* EC 2.1.2.4 created 1961, modified 2000

References
* Rabinowitz JC and Pricer WE. Formiminotetrahydrofolic acid and methenyltetrahydrofolic acid as intermediates in the formation of N10-formyltetrahydrofolic acid. J Am Chem Soc 78:5702-5704 (1956)
* Rabinowitz JC and Pricer WE. Formation, isolation and properties of 5-formiminotetrahydrofolic acid. Fed Proc 16:236 (1957)
* Sagers RD et al. A tetrahydrofolic acid linked formimino transfer enzyme. J Am Chem Soc 78:694-695 (1956)
